# 5-methyltetrahydropteroyltriglutamate--homocysteine methyltransferase (metE, PA1927); also called Cobalamin-independent methionine synthase, Methionine synthase, vitamin-B12 independent isozyme

Organism: Pseudomonas aeruginosa PAO1
General function: Involved in 5-methyltetrahydropteroyltriglutamate-homocysteine S-methyltransferase activity
Specific function: Catalyzes the transfer of a methyl group from 5- methyltetrahydrofolate to homocysteine resulting in methionine formation

## Metabolites
N5-methyl--tetrahydropteroyl tri-L-glutamate; 5-Methyltetrahydrofolic acid; 5-methyltetrahydropteroyltri-L-glutamate; 5-Methyltetrahydropteroyltri-L-glutamic acid; Homocysteine; Hydrogen ion; L-Homocysteine; L-Methionine; Selenohomocysteine; Tetrahydrofolic acid; tetrahydropteroyltri-L-glutamate; Tetrahydropteroyltri-L-glutamic acid

## Gene Ontology
Function: 5-methyltetrahydropteroyltriglutamate-homocysteine S-methyltransferase activity; binding; catalytic activity; cation binding; ion binding; metal ion binding; methyltransferase activity; S-methyltransferase activity; transferase activity; transferase activity, transferring one-carbon groups; transition metal ion binding; zinc ion binding
Process: cellular amino acid and derivative metabolic process; cellular amino acid biosynthetic process; cellular amino acid metabolic process; cellular metabolic process; metabolic process; methionine biosynthetic process; sulfur amino acid biosynthetic process; sulfur amino acid metabolic process